MNXR118460: reaction in the MetaNetX namespace

Reaction: quercetin 3-O-(6"-O-4-coumaroyl)-glucoside + (E)-4-coumaroyl-CoA = quercetin 3-O-(3',6"-O-di-4-coumaroyl)-glucoside + CoA
Mass and charge balanced.
EC numbers: 2.3.1

The same reaction in each source database:
- MetaCyc RXN-13987: CPD-14978 + (E)-4-coumaroyl-CoA => ""quercetin 3-O-(3',6"-O-di-4-coumaroyl)-glucoside"" + coenzyme A
- ModelSEED rxn45768: 4-Coumaroyl-CoA + cpd31401 = CoA + ""quercetin 3-O-(3',6"-O-di-p-coumaroyl)-glucoside""
